Metformin-induced CSC suppression through AMPK activation and inhibition of protein prenylation by suppression of the mevalonate pathway
Metformin Suppresses Cancer Stem Cells through AMPK Activation and Inhibition of Protein Prenylation of the Mevalonate Pathway in Colorectal Cancer. Yoojeong Seo, et al. Cancers (Basel). 2020 Sep;12(9):2554. PMC7563617, F5

Text mining of the figure suggests these Homo sapiens genes: HMGCR, MTOR, KLHL27, FDPS, SQLE, RHO, GGPS1
